MNXR119224: reaction in the MetaNetX namespace

Reaction: aldehydo-ascarylose = beta-ascarylopyranose
Mass and charge balanced.
Compounds:
- aldehydo-ascarylose (MNXM1368262; chebi:78669), C6H12O4, charge 0, SMILES C[C@H](O)[C@H](O)C[C@@H](O)C=O
- beta-ascarylopyranose (MNXM1368263; chebi:78773), C6H12O4, charge 0, SMILES C[C@@H]1O[C@H](O)[C@H](O)C[C@H]1O

The same reaction in each source database:
- MetaCyc RXN-15221: beta-ascarylopyranose = aldehydo-ascarylose
- ModelSEED rxn41339: 3,6-dideoxy-L-arabino-hexose = aldehydo-3,6-dideoxy-L-arabino-hexose
